USF2 (upstream transcription factor 2, c-fos interacting)
Signalling relations curated in SPIKE. Organism: Homo sapiens.

- Upstream: MIR10A inhibits (-) USF2. Luciferase activity assay [Agirre 2008, PMID 19074828]
- Interacts with: BIRC5 (Y2H) [PMID 17145710, 17353931]; ALK (Y2H) [PMID 17145710]; IGHG2 (Y2H) [PMID 17145710]; SERPINB4 (Y2H) [PMID 17145710, 17353931]; USF1 (Y2H) [PMID 17145710, 17353931]; BRCA1 (IP) [PMID 16713569]; S100A8 (IP) [PMID 17353931]; PTP4A2 (Y2H) [PMID 17145710, 17353931]; RELA (Y2H) [PMID 20936779]; SERPINB3 (Y2H) [PMID 17145710, 17353931]; FOSL1 [PMID 18331200]; CALML5 (Y2H) [PMID 17145710]; S100A9 (IP) [PMID 17353931]; TRPV5 (Y2H) [PMID 17145710]; FUS (Y2H) [PMID 17145710, 17353931]; NPM1 (IP) [PMID 17353931]; HSPA4L (Y2H) [PMID 17145710, 17353931]